Protoporphyrin-IX biosynthesis in Escherichia coli (strain UTI89 / UPEC)

Class: Porphyrin-containing compound metabolism

Sub-pathway: 5-aminolevulinate from L-glutamyl-tRNA(Glu)
Step 1 of 2: Glutamyl-tRNA reductase, gene hemA (UTI89_C1404), UniProt Q1RCM8, EC 1.2.1.70
  (S)-4-amino-5-oxopentanoate + tRNA(Glu) + NADP(+) = L-glutamyl-tRNA(Glu) + NADPH + H(+) [RHEA:12344]
  Function: Catalyzes the NADPH-dependent reduction of glutamyl-tRNA(Glu) to glutamate 1-semialdehyde (GSA).
  Evidence for the pathway: by sequence model
Step 2 of 2: Glutamate-1-semialdehyde 2,1-aminomutase, gene hemL (UTI89_C0170), UniProt Q1RG34, EC 5.4.3.8
  (S)-4-amino-5-oxopentanoate = 5-aminolevulinate [RHEA:14265]
  Cofactors: pyridoxal 5'-phosphate
  Location: Cytoplasm
  Evidence for the pathway: by sequence model

Sub-pathway: coproporphyrinogen-III from 5-aminolevulinate
Step 4 of 4: Uroporphyrinogen decarboxylase, gene hemE (UTI89_C3822), UniProt Q1R5W3, EC 4.1.1.37
  uroporphyrinogen III + 4 H(+) = coproporphyrinogen III + 4 CO2 [RHEA:19865]
  Location: Cytoplasm
  Evidence for the pathway: by sequence model
